riboflavin (Homo sapiens): relations recorded in Recon X
Pathway Commons derived these pairs by rule from the database's reactions. Any PMIDs belong to those reactions, and may not test the pair.

riboflavin is produced from FMN(3-) [PMID 8522318].
riboflavin is used to produce FMN(3-).